EC 1.14.14.3: bacterial luciferase (BRENDA) (part 1 of 5)
Reaction: a long-chain aldehyde + FMNH2 + O2 = a long-chain fatty acid + FMN + H2O + hnu
Class: Oxidoreductases > Acting on paired donors, with incorporation or reduction of molecular oxygen > With reduced flavin or flavoprotein as one donor, and incorporation of one atom of oxygen into the other donor
Synonyms: 4a-hydroperoxy-4a,5-dihydroFMN intermediate luciferase, aldehyde monooxygenase, alkanal monooxygenase (FMN), bacterial luciferase, COB, Gluc luciferase, HFOOH, luciferase, Lux, LuxA, LuxAB, LuxB, LuxCDABE, LuxF, Vibrio fischeri luciferase, Vibrio harveyi luciferase
MetaCyc pathways: bacterial bioluminescence

Protein in Vibrio harveyi: studied in [Szittner 1990, Makemson 1990, Curry 1990, Xi 1990, Kirchner 1989, Kurfurst 1989, Colepicolo 1989, Peabody 1989, Miyamoto 1988, Karp 1989, Sugihara 1988, Waddle 1987, Koncz 1987, Vervoort 1986, Johnston 1986, Cohn 1985, Gupta 1985, Swanson 1985, Fried 1984, Baldwin 1984, Holzman 1983, Wienhausen 1982, Cohn 1983, Tu 1982, Kurfurst 1982]; studied in [Welches 1981, Holzman 1980, Hastings 1978a, Baumstark 1979, Tu 1978a, Meighen.E.A. 1978, Hastings 1978c, Becvar 1978, Tu 1978b, Mangold 1975, Noland 1999, Choi 1995, Huang 1997, Francisco 1993, Shanker 1996, Sinclair 1993, Moore 1999, Sparks 2001, Fisher 1996, Low 2002, Inlow 2002, Lin 2002, Jeffers 2003, Lei 2004, Roberts 2005]; studied in [Li 2006, Li 2005a, Li 2005b, Huang 2005, Tu 2008, Campbell 2009a, Campbell 2009c, Campbell 2010, Close 2010, Melkina 2013, Ke 2011, Kim 2013, Born 2017, Brodl 2017, Jiang 2016]; expressed in Escherichia coli [Escher 1989]; formerly Beneckea harveyi [Angell 1989, Baldwin 1986, Hastings 1978b]; gene luxA-B [Szittner 2003]; gene luxAB [Lin 2004]; luminescent wild-type strains BB7 and BB392 and dark mutant strains, 2 luciferases encoded by genes luxA and luxB [Szpilewska 2003]; luxA (P07740) [Campbell 2009b]; genes lux A and luxB, of the luxCDABE operon, encoding the alpha and beta subunits of the luciferase [Waidmann 2011]; luxA (P07740), luxB (P07739) (P07740 i.e. subunit LuxA, P07739 i.e. subunit LuxB) [Melkina 2014, Tinikul 2021, Nemtseva 2021, Lawan 2022]
Reaction and mechanism in Vibrio harveyi: a long-chain aldehyde + FMNH2 + O2 = a long-chain fatty acid + FMN + H2O + hnu (reaction mechanism, Cys106 is essential for stabilization of the reaction intermediate, for consumption of aldehyde substrate, and for activity) [Lin 2002]; a long-chain aldehyde + FMNH2 + O2 = a long-chain fatty acid + FMN + H2O + hnu (reaction mechanism and scheme, cofactor binding) [Lei 2004]; a long-chain aldehyde + FMNH2 + O2 = a long-chain fatty acid + FMN + H2O + hnu (residue Val173 of the alpha-subunit is essential for flavin binding and located in the active site, formation of a C4a-hydroperoxyflavin intermediate) [Lin 2004]; a long-chain aldehyde + FMNH2 + O2 = a long-chain fatty acid + FMN + H2O + hnu (reaction mechanism via 4a-hydroperoxyflavin intermediates II-IV and H2O2 release, overview, catalytically important active site residues of the alpha-subunit are alphaF46, alphaF49, alphaF114, and alphaF117, alphaF46 and alphaF117 also appear to be involved in the binding of reduced flavin substrate) [Li 2005a]; a long-chain aldehyde + FMNH2 + O2 = a long-chain fatty acid + FMN + H2O + hnu (reaction mechanism via 4a-hydroperoxyflavin intermediates II-IV and H2O2 release, alphaE238, alphaA75, and alphaA74 are catalytically important active site residues of the alpha-subunit, structure-function relationship) [Li 2005b]
Natural substrates and products in Vibrio harveyi: decanal + FMNH + O2 => decanoic acid + FMN + H2O + light [Szittner 1990, Makemson 1990, Curry 1990, Xi 1990, Escher 1989, Angell 1989, Kirchner 1989, Kurfurst 1989, Colepicolo 1989, Peabody 1989, Miyamoto 1988, Karp 1989, Sugihara 1988, Waddle 1987, Baldwin 1986, Koncz 1987, Vervoort 1986, Johnston 1986, Cohn 1985, Gupta 1985, Swanson 1985, Fried 1984, Baldwin 1984, Holzman 1983, Wienhausen 1982]; decanal + FMNH + O2 => decanoic acid + FMN + H2O + light [Cohn 1983, Tu 1982, Kurfurst 1982, Welches 1981, Holzman 1980, Hastings 1978a, Baumstark 1979, Hastings 1978b, Tu 1978a, Meighen.E.A. 1978, Hastings 1978c, Becvar 1978, Tu 1978b, Mangold 1975, Noland 1999, Choi 1995, Huang 1997, Francisco 1993]; RCHO + FMNH2 + O2 => RCOOH + FMN + H2O + hn [Szittner 2003, Lin 2002]; complex formation in a 1:1 molar ratio between monomeric, but not dimeric, NADPH:FMN oxidoreductase FRP and luciferase for direct transfer of cofactor FMNH2 [Jeffers 2003]; tetradecanal + FMNH2 + O2 => tetradecanoate + FMN + H2O + hn [Jeffers 2003]; fatty aldehyde + FMNH2 + O2 => fatty acid + FMN + H2O + hn [Lin 2004]; luminescence pathway, overview [Lin 2004]; the enzyme plays a role in protection of cells against oxidative stress [Szpilewska 2003]; Vibrio harveyi NADPH-specific flavin reductase FRP transfers reduced riboflavin-5'-phosphate to luciferase by both free diffusion and direct transfer, resulting inbioluminescence production, FRP:luciferase coupled bioluminescence reaction, overview, increases in oxygen concentration lead to gradual decreases of the peak bioluminescence intensity, Km for FMN, and Km for NADPH of NADPH-specific flavin reductase in the coupled reaction with luciferase [Li 2006]; RCHO + FMNH2 + O2 -> RCOOH + FMN + H2O + hnu (reduced FMN, i.e. FMNH2, generated by several species of flavin reductases, is utilized along with a long-chain aliphatic aldehyde and molecular oxygen by luciferase as substrates for the bioluminescence reaction, direct transfer of reduced flavin cofactor and reduced flavin product of reductase to luciferase, NADPH-specific FMN reductase and luciferase form a complex in vivo, reduction of reductase-bound FMN cofactor by NADPH is reversible, allowing the cellular contents of NADP+ and NADPH as a factor for the regulation of the production of FMNH2 by FRPVh for luciferase bioluminescence, overview) [Tu 2008]; an aldehyde + FMNH2 + O2 -> a carboxylate + FMN + H2O + hnu [Waidmann 2011, Campbell 2010, Close 2010]
Substrates and products in Vibrio harveyi: dodecanal + FMNH + O2 => dodecanoic acid + FMN + H2O + light [Szittner 1990, Makemson 1990, Curry 1990, Xi 1990, Escher 1989, Angell 1989, Kirchner 1989, Kurfurst 1989, Colepicolo 1989, Peabody 1989, Miyamoto 1988, Karp 1989, Sugihara 1988, Waddle 1987, Baldwin 1986, Koncz 1987, Vervoort 1986, Johnston 1986, Cohn 1985, Gupta 1985, Swanson 1985, Fried 1984, Baldwin 1984, Holzman 1983, Wienhausen 1982]; dodecanal + FMNH + O2 => dodecanoic acid + FMN + H2O + light [Cohn 1983, Tu 1982, Kurfurst 1982, Welches 1981, Holzman 1980, Hastings 1978a, Baumstark 1979, Hastings 1978b, Tu 1978a, Meighen.E.A. 1978, Hastings 1978c, Becvar 1978, Tu 1978b, Mangold 1975, Noland 1999, Choi 1995, Huang 1997, Francisco 1993, Shanker 1996, Sinclair 1993, Moore 1999, Sparks 2001]; octanal + FMNH + O2 => octanoic acid + FMN + H2O + light [Szittner 1990, Makemson 1990, Curry 1990, Xi 1990, Escher 1989, Angell 1989, Kirchner 1989, Kurfurst 1989, Colepicolo 1989, Peabody 1989, Miyamoto 1988, Karp 1989, Sugihara 1988, Waddle 1987, Baldwin 1986, Koncz 1987, Vervoort 1986, Johnston 1986, Cohn 1985, Gupta 1985, Swanson 1985, Fried 1984, Baldwin 1984, Holzman 1983, Wienhausen 1982]; octanal + FMNH + O2 => octanoic acid + FMN + H2O + light [Cohn 1983, Tu 1982, Kurfurst 1982, Welches 1981, Holzman 1980, Hastings 1978a, Baumstark 1979, Hastings 1978b, Tu 1978a, Meighen.E.A. 1978, Hastings 1978c, Becvar 1978, Tu 1978b, Mangold 1975, Noland 1999, Choi 1995, Huang 1997, Francisco 1993, Shanker 1996, Sinclair 1993, Moore 1999, Sparks 2001]; decanal + FMNH + O2 => decanoic acid + FMN + H2O + light [Kirchner 1989, Peabody 1989, Karp 1989, Baldwin 1984, Cohn 1983, Shanker 1996, Sinclair 1993, Moore 1999, Sparks 2001]; aldehydes of chain-length 8 or more required [Hastings 1978b]; FMNH + O2 -> FMN + H2O2 [Hastings 1978c]; hexachlorethane + e- -> tetrachlorethylene + Cl- [Shanker 1996]; pentachlorethane + e- -> trichlorethylene + Cl- [Shanker 1996]; decanal + FMNH2 + O2 => decanoate + FMN + H2O + hn (formation of a 4a-hydroperoxy-FMN intermediate II) [Low 2002]; RCHO + FMNH2 + O2 => RCOOH + FMN + H2O + hn (formation of a 4a-hydroperoxy-FMN intermediate II) [Low 2002]; RCHO + FMNH2 + O2 => RCOOH + FMN + H2O + hn [Inlow 2002, Jeffers 2003]; decanal + FMNH2 + O2 => decanoate + FMN + H2O + hn [Lin 2002, Lei 2004, Lin 2004]; dodecanal + FMNH2 + O2 => dodecanoate + FMN + H2O + hn [Lin 2002, Lin 2004]; nonanal + FMNH2 + O2 => nonanoate + FMN + H2O + hn [Lin 2002, Lin 2004]
Substrates and products in Vibrio harveyi: octanal + FMNH2 + O2 => octanoate + FMN + H2O + hn [Lin 2002, Lin 2004]; RCHO + FMNH2 + O2 => RCOOH + FMN + H2O + hn (formation of a C4a-hydroperoxyflavin intermediate) [Lin 2002, Lin 2004]; undecanal + FMNH2 + O2 => undecanoate + FMN + H2O + hn [Lin 2002, Lin 2004]; substrate specificities of mutant enzymes and wild-type enzyme, overview [Lin 2004]; decanal + FMNH2 + O2 => decanoate + FMN + H2O + hv [Li 2006, Li 2005a, Li 2005b]; active site hydrophobicity is critical to the bioluminescence activity of Vibrio harveyi luciferase [Li 2005a]; the 4a-hydroperoxy-4a,5-dihydroFMN intermediate luciferase transforms from a low quantum yield IIx to a high quantum yield IIy fluorescent species on exposure to excitation light [Huang 2005]; RCHO + FMNH2 + O2 -> RCOOH + FMN + H2O + hnu [Tu 2008]; aldehyde + FMNH2 + O2 -> ? [Campbell 2009a]; decanal + FMNH + O2 -> decanoic acid + FMN + H2O + light [Campbell 2009a, Campbell 2009b, Campbell 2009c]; decanal + riboflavin + O2 -> ? (riboflavin is a very poor substrate for bacterial luciferase) [Campbell 2009a]; dodecanal + FMNH + O2 -> dodecanoic acid + FMN + H2O + light [Campbell 2009b, Campbell 2009c]; octanal + FMNH + O2 -> octanoic acid + FMN + H2O + light [Campbell 2009b, Campbell 2009c]; FMNH2 binds to a mobile loop of 29 amino acids in the luciferase protein, loop modeling of ligand-free and -bound enzyme, conformation and dynamics, overview [Campbell 2010]; an aldehyde + FMNH2 + O2 -> a carboxylate + FMN + H2O + hnu (a long chain aliphatic aldehyde as substrate) [Close 2010]; decanal + FMNH2 + O2 -> decanoic acid + FMN + H2O + hv (product: light emission at 490 nm) [Melkina 2013]; decanal + FMNH2 + O2 -> decanoic acid + FMN + H2O + hv [Ke 2011]; RCHO + FMNH2 + O2 -> RCOOH + FMN + H2O + hv [Kim 2013]; (E)-dec-2-enal + FMNH2 + O2 -> (E)-dec-2-enoate + FMN + H2O + hn [Brodl 2017]; (E)-dodec-2-enal + FMNH2 + O2 -> (E)-dodec-2-enoate + FMN + H2O + hn [Brodl 2017]; (E)-oct-2-enal + FMNH2 + O2 -> (2E)-oct-2-enoate + FMN + H2O + hn [Brodl 2017]; (E)-tetradec-2-enal + FMNH2 + O2 -> (E)-tetradec-2-enoate + FMN + H2O + hn [Brodl 2017]; decanal + FMNH2 + O2 -> decanoate + FMN + H2O + hn [Brodl 2017]; dodecanal + FMNH2 + O2 -> dodecanoate + FMN + H2O + hn [Brodl 2017]; enzyme accepts unsaturated aldehydes as substrates but light emission drops drastically compared to saturated aldehydes. The onset and the decay rate of bioluminescence are much slower, when using unsaturated substrates. As a result the duration of the light emission is doubled [Brodl 2017]
Substrates and products in Vibrio harveyi: tetradecanal + FMNH2 + O2 -> tetradecanoate + FMN + H2O + hn [Brodl 2017]; 4-N,N-(dimethyl)aminonaphthalene-9-N-(11-aldehydedodecyl)-1,8-dicarboximide + FMNH2 + O2 -> ? + FMN + H2O + hnu [Jiang 2016]; 4-N,N-(dimethyl)aminonaphthalene-9-N-(9-aldehyde-decyl)-1,8-dicarboximide + FMNH2 + O2 -> ? + FMN + H2O + hnu [Jiang 2016]; 4-N-(11-aldehyde-dodecyl)-7-N,N-dimethylsulfonic-2,1,3-benzoxadiazole + FMNH2 + O2 -> ? + FMN + H2O + hnu [Jiang 2016]; 4-N-(9-aldehyde-decyl)-7-N,N-dimethylsulfonic-2,1,3-benzoxadiazole + FMNH2 + O2 -> ? + FMN + H2O + hnu [Jiang 2016]; decanal + FMNH2 + O2 -> decanoate + FMN + H2O + hnu [Jiang 2016]; a long-chain aldehyde + FMNH2 + O2 -> a long-chain fatty acid + FMN + H2O + hv [Tinikul 2021, Lawan 2022]
Cofactors in Vibrio harveyi: 1-deaza-FMNH2 (can replace FMNH2) [Kurfurst 1989]; FMNH2 [Kurfurst 1989, Hastings 1978a, Szittner 2003, Low 2002, Inlow 2002, Lin 2002, Jeffers 2003, Szpilewska 2003, Li 2006, Li 2005a, Li 2005b, Campbell 2009a, Waidmann 2011]; 2',3'-Diacetyl-FMNH2 (as substitute for FMNH2) [Tu 1982]; 2-Thio-FMNH2 (as substitute for FMNH2) [Tu 1982]; 3-carboxymethyl-FMNH2 (as substitute for FMNH2) [Tu 1982]; iso-FMNH2 [Tu 1982]; FMNH2 (specific for, low activity with other flavins or flavin analogs) [Hastings 1978c]; 4a-hydroxy-4a,5-dihydroriboflavin-5'-phosphate (model bioluminescence emitter molecule, binding and fluorescence quantum yield studies, complexed with the enzyme in a 1:1 molcular ratio) [Lei 2004]; FMNH2 (physiological cofactor) [Lei 2004]; FMNH2 (enzyme is complexed with flavin mononucleotide, enzyme possesses a binding platform for the isoalloxazine ring of flavin, a chromophore whose 7,8-dimethyl benzene plane interacts with the isopropyl chain of alphaVal173, structure-fuction analysis) [Lin 2004]; FMN (potassium iodide quenches the fluorescence of FMN) [Huang 2005]; the 4a-hydroperoxy-4a,5-dihydroFMN intermediate luciferase transforms from a low quantum yield IIx to a high quantum yield IIy fluorescent species on exposure to excitation light [Huang 2005]; FMNH2 (reduced FMN, i.e. FMNH2, generated by several species of flavin reductases, is utilized along with a long-chain aliphatic aldehyde and molecular oxygen by luciferase as substrates for the bioluminescence reaction, direct transfer of reduced flavin cofactor and reduced flavin product of reductase to luciferase, overview) [Tu 2008]; FMNH [Campbell 2009a]; FMN [Campbell 2009b, Campbell 2009c]; FMNH2 (binds to a mobile loop of 29 amino acids in the luciferase protein, structure and conformation, overview) [Campbell 2010]
Metals and ions in Vibrio harveyi: K+ [Campbell 2009a]; Na+ [Campbell 2009a]
Activators (+) in Vibrio harveyi: omega-carboxypentylflavin (as substitute for FMNH2) [Tu 1982]; 2-fluoroethylamine (alphaH44A mutant, works as catalytic base) [Huang 1997]; ammonia (alphaH44A mutant, works as catalytic base) [Huang 1997]; cyanomethylamine (alphaH44A mutant, works as catalytic base) [Huang 1997]; ethanolamine (alphaH44A mutant, works as catalytic base) [Huang 1997]; ethylamine (alphaH44A mutant, works as catalytic base) [Huang 1997]; imidazole (alphaH44A mutant, works as catalytic base) [Huang 1997]; methylamine (alphaH44A mutant, works as catalytic base) [Huang 1997]; Propylamine (alphaH44A mutant, works as catalytic base) [Huang 1997]; Sodium acetate (activates mutant E328A) [Li 2005b]
Inhibitors (-) in Vibrio harveyi: CN- [Makemson 1990]; acetone [Curry 1990]; aliphatic alcohols [Curry 1990]; Aliphatic alkanes [Curry 1990]; benzylalcohol [Curry 1990]; Butanone [Curry 1990]; chloroform [Curry 1990]; diethylether [Curry 1990]; Enflurane [Curry 1990]; Fluroxene [Curry 1990]; Halothane [Curry 1990]; Isoflurane [Curry 1990]; Methoxyflurane [Curry 1990]; Paraldehyde [Curry 1990]; urethane [Curry 1990]; 2-Bromodecanal (protection by dithiothreitol or mercaptoethanol) [Fried 1984]; n-decanal (reversible substrate inhibition, depending on phosphate concentration) [Holzman 1983]; 2,4-dinitrofluorobenzene (i.e. Sanger's reagent) [Welches 1981]; Proteases (trypsin, chymotrypsin) [Holzman 1980]; 2,3-Dichloro-(6-phenylphenoxy)ethylamine [Hastings 1978b]; 2-diethylaminoethyl-2,2-diphenylvalerate [Hastings 1978b]; 8-Anilino-1-naphthalenesulfonate [Hastings 1978b, Hastings 1978c, Kim 2013]; amino group reagents [Hastings 1978b]; imidazole reagents [Hastings 1978b]; sulfhydryl reagents [Hastings 1978b]; ethoxyformic anhydride [Hastings 1978c]; 8-Anilino-1-naphthalenesulfonate (inhibitor binding site separate from FMN-binding site by 30 A) [Tu 1978b]; n-decanal [Francisco 1993]; nonal [Francisco 1993]; Undecanal [Francisco 1993]; Urea (denaturation curve, thermodynamics, wild-type and mutants, overview) [Inlow 2002]; 5-decyl-4a-hydroxy-4a,5-dihydroriboflavin-5'-phosphate (binding and fluorescence quantum yield studies of the substance as a model, complexed with the enzyme in a 1:1 molcular ratio leading to 80% and 90% inhibition of wild-type and mutant C106A at 0.01 mM, respectively, binds to the active site) [Lei 2004]; luxA mutant and luxB mutant strains are more sensitive to oxidants like H2O2, cumene hydroperoxide, tert-butyl hydroperoxide, or ferrous sulfate, than the wild-type strain, growth behaviour overview [Szpilewska 2003]; increases in oxygen concentration lead to gradual decreases of the peak bioluminescence intensity, Km for FMN, and Km for NADPH of NADPH-specific flavin reductase in the coupled reaction with luciferase [Li 2006]; potassium iodide (quenches the fluorescence of FMN effectively at 0.2 M, and enhances the decay of wild-type and HFOOH enzymes, the wild-type enzyme forms an inactive complex with KI) [Huang 2005]; 1-Dodecanol [Kim 2013]; 1-Tetradecanol [Kim 2013]; 2,2-diphenylpropylamine [Kim 2013]; dodecanenitrile [Kim 2013]; dodecylamine [Kim 2013]; N,N-Dimethylaniline [Kim 2013]; N-phenacylthiazolium bromide (highly selective inhibition) [Kim 2013]
Inhibitors (-) in Vibrio harveyi: Pargyline [Kim 2013]; pifithrin-alpha (highly selective inhibitor in vivo and in vitro) [Kim 2013]; SKF-525A [Kim 2013]; trans-2-decenal [Kim 2013]; undecane [Kim 2013]
IC50 in Vibrio harveyi: 0.00003 mM for dodecylamine (in 50 mM phosphate buffer, pH 7.0 at 23°C) [Kim 2013]; 0.00008 mM for dodecanenitrile (in 50 mM phosphate buffer, pH 7.0 at 23°C) [Kim 2013]; 0.000122 mM for undecane (in 50 mM phosphate buffer, pH 7.0 at 23°C) [Kim 2013]; 0.000356 mM for 1-Tetradecanol (in 50 mM phosphate buffer, pH 7.0 at 23°C) [Kim 2013]; 0.000482 mM for 1-Dodecanol (in 50 mM phosphate buffer, pH 7.0 at 23°C) [Kim 2013]; 0.005 mM for trans-2-decenal (in 50 mM phosphate buffer, pH 7.0 at 23°C) [Kim 2013]; 0.017 mM for pifithrin-alpha (in 50 mM phosphate buffer, pH 7.0 at 23°C) [Kim 2013]; 0.03 mM for 8-Anilino-1-naphthalenesulfonate (in 50 mM phosphate buffer, pH 7.0 at 23°C) [Kim 2013]; 0.09 mM for SKF-525A (in 50 mM phosphate buffer, pH 7.0 at 23°C) [Kim 2013]; 0.095 mM for N-phenacylthiazolium bromide (in 50 mM phosphate buffer, pH 7.0 at 23°C) [Kim 2013]; 0.1 mM for N,N-Dimethylaniline (in 50 mM phosphate buffer, pH 7.0 at 23°C) [Kim 2013]; 0.115 mM for 2,2-diphenylpropylamine (in 50 mM phosphate buffer, pH 7.0 at 23°C) [Kim 2013]; 1 mM for Pargyline (in 50 mM phosphate buffer, pH 7.0 at 23°C) [Kim 2013]

References:
[Szittner 1990] Szittner, R.; Meighen, E. Nucleotide sequence, expression, and properties of luciferase coded by lux genes from a terrestrial bacterium (1990), J. Biol. Chem., 265, 16581-16587.
[Makemson 1990] Makemson, J.C. A cyanide-aldehyde complex inhibits bacterial luciferase (1990), J. Bacteriol., 172, 4725-4727.
[Curry 1990] Curry, S.; Lieb, W.R.; Franks, N.P. Effects of general anesthetics on the bacterial luciferase enzyme from Vibrio harveyi: an anesthetic target site with differential sensitivity (1990), Biochemistry, 29, 4641-4652.
[Xi 1990] Xi, L.; Cho, K.W.; Herndon, M.E.; Tu, S.C. Elicitation of an oxidase activity in bacterial luciferase by site-directed mutation of a noncatalytic residue (1990), J. Biol. Chem., 265, 4200-4203.
[Escher 1989] Escher, A.; O'Kane, D.J.; Lee, J.; Szalay, A.A. Bacterial luciferase alpha beta fusion protein is fully active as a monomer and highly sensitive in vivo to elevated temperature (1989), Proc. Natl. Acad. Sci. USA, 86, 6528-6532.
[Angell 1989] Angell, P.; Langley, D.; Chamberlain, A.H.L. Localization of luciferase in luminous marine bacteria by gold immunocytochemical labelling (1989), FEMS Microbiol. Lett., 65, 177-182.
[Kirchner 1989] Kirchner, G.; Roberts, J.L.; Gustafson, G.D.; Ingolia, T.D. Active bacterial luciferase from a fused gene: expression of a Vibrio harveyi luxAB translational fusion in bacteria, yeast and plant cells (1989), Gene, 81, 349-354.
[Kurfurst 1989] Kurfurst, M.; Macheroux, P.; Ghisla, S.; Hastings, J.W. Bioluminescence emission of bacterial luciferase with 1-deaza-FMN. Evidence for the noninvolvement of N(1)-protonated flavin species as emitters (1989), Eur. J. Biochem., 181, 453-457.
[Colepicolo 1989] Colepicolo, P.; Nicolas, M.T.; Bassot, J.M.; Hastings, J.W. Expression and localization of bacterial luciferase determined by imunogold labeling (1989), Arch. Microbiol., 152, 72-76.
[Peabody 1989] Peabody, D.S.; Andrews, C.L.; Escudero, K.W.; Devine, J.H.; Baldwin, T.O.; Bear, D.G. A plasmid vector and quantitative techniques for the study of transcription termination in Escherichia coli using bacterial luciferase (1989), Gene, 75, 289-296.
[Miyamoto 1988] Miyamoto, C.M.; Boylan, M.; Graham, A.F.; Meighen, E.A. Organization of the lux structural genes of Vibrio harveyi. Expression under the T7 bacteriophage promoter, mRNA analysis, and nucleotide sequence of the luxD gene (1988), J. Biol. Chem., 263, 13393-13399.
[Karp 1989] Karp, M. Expression of bacterial luciferase genes from Vibrio harveyi in Bacillus subtilis and in Escherichia coli (1989), Biochim. Biophys. Acta, 1007, 84-90.
[Sugihara 1988] Sugihara, J.; Baldwin, T.O. Effects of 3 end deletions from the Vibrio harveyi luxB gene on luciferase subunit folding and enzyme assembly: generation of temperature-sensitive polypeptide folding mutants (1988), Biochemistry, 27, 2872-2880.
[Waddle 1987] Waddle, J.J.; Johnston, T.C.; Baldwin, T.O. Polypeptide folding and dimerization in bacterial luciferase occur by a concerted mechanism in vivo (1987), Biochemistry, 26, 4917-4921.
[Baldwin 1986] Baldwin, T.O.; Holzman, T.F.; Holzman, R.B.; Riddle, V.A. Purification of bacterial luciferase by affinity methods (1986), Methods Enzymol., 133, 98-108.
[Koncz 1987] Koncz, C.; Olsson, O.; Langridge, W.H.R.; Schell, J.; Szalay, A.A. Expression and assembly of functional bacteria luciferase in plants (1987), Proc. Natl. Acad. Sci. USA, 84, 131-135.
[Vervoort 1986] Vervoort, J.; Muller, F.; Lee, J.; van den Berg, W.A.M.; Moonen, C.T.W. Identificartions of the true carbon-13 nuclear magnetic resonance spectrum of the stable intermediate II in bacterial luciferase (1986), Biochemistry, 25, 8062-8067.
[Johnston 1986] Johnston, T.C.; Thompson, R.B.; Baldwin, T.O. Nucleotide sequence of the luxB gene of Vibrio harveyi and the complete amino acid sequence of the beta subunit of bacterial luciferase (1986), J. Biol. Chem., 261, 4805-4811.
[Cohn 1985] Cohn, D.H.; Milcham, A.J.; Simon, M.I.; Nealson, K.H.; Rausch, S.K.; Bonam, D.; Baldwin, T.O. Nucleotide sequence of the luxA gene of Vibrio harveyi and the complete amino acid sequence of the alpha subunit of bacterial luciferase (1985), J. Biol. Chem., 260, 6139-6146.
[Gupta 1985] Gupta, S.C.; O'Brien, D.; Hastings, J.W. Expression of the cloned subunits of bacterial luciferase from separate replicons (1985), Biochem. Biophys. Res. Commun., 127, 1007-1011.
[Swanson 1985] Swanson, R.; Weaver, L.H.; Remington, S.J.; Matthews, B.W.; Baldwin, T.O. Crystals of luciferase from Vibrio harveyi. A preliminary characterization (1985), J. Biol. Chem., 260, 1287-1289.
[Fried 1984] Fried, A.; Tu, S.C. Affinity labeling of the aldehyde site of bacterial luciferase (1984), J. Biol. Chem., 259, 10754-10759.
[Baldwin 1984] Baldwin, T.O.; Berends, T.; Bunch, T.A.; Holzman, T.F.; Rausch, S.K.; Shamansky, L.; Treat, M.L.; Ziegler, M.M. Cloning of the luciferase structural genes from Vibrio harveyi and expression of bioluminescence in Escherichia coli (1984), Biochemistry, 23, 3663-3667.
[Holzman 1983] Holzman, T.F.; Baldwin, T.O. Reversible Inhibition of the bacterial luciferase catalyzed bioluminescence reaction by aldehyde substrate: Kinetic mechanism and Ligand effects (1983), Biochemistry, 22, 2838-2846.
[Wienhausen 1982] Wienhausen, G.K.; Kricka, L.J.; Hinkley, J.E.; DeLuca, M. Properties of bacterial luciferase/NADH:FMN oxidoreductase and firefly luciferase immobilized onto sepharose (1982), Appl. Biochem. Biotechnol., 7, 463-473.
[Cohn 1983] Cohn, D.H.; Ogden, R.C.; Abelson, J.N.; Baldwin, T.O.; Nealson, K.H.; Simon, M.I.; Mileham, A.J. Cloning of the Vibrio harveyi luciferase genes: use of a synthetic oligonucleotide probe (1983), Proc. Natl. Acad. Sci. USA, 80, 120-123.
[Tu 1982] Tu, S.C. Isolation and properties of bacterial luciferase intermediates containing different oxygenated flavins (1982), J. Biol. Chem., 257, 3719-3725.
[Kurfurst 1982] Kurfurst, M.; Ghisla, S.; Presswood, R.; Hastings, J.W. Structure and catalytic inactivity of the bacterial luciferase neutral flavin radical (1982), Eur. J. Biochem., 123, 355-361.
[Welches 1981] Welches, W.R.; Baldwin, T.O. Active center studies on bacterial luciferase: modification of the enzyme with 2,4-dinitrofluorobenzene (1981), Biochemistry, 20, 512-517.
[Holzman 1980] Holzman, T.F.; Riley, P.L.; Baldwin, T.O. Inactivation of luciferase from the Luminous marine bacterium Beneckea harveyi by proteases: evidence for a protease labile region and properties of the protein following inactivation (1980), Arch. Biochem. Biophys., 205, 554-563.
[Hastings 1978a] Hastings, J.W.; Presswood, R.P. Bacterial luciferase: FMNH2-aldehyde oxidase (1978), Methods Enzymol., 53, 558-570.
[Baumstark 1979] Baumstark, A.L.; Cline, T.W.; Hastings, J.W. Reversible steps in the reaction of aldehydes with bacterial luciferase intermediates (1979), Arch. Biochem. Biophys., 193, 449-455.
[Hastings 1978b] Hastings, J.W.; Baldwin, T.O.; Nicoli, M.Z. Bacterial luciferase: Assay, purification, and properties (1978), Methods Enzymol., 57, 135-152.
[Tu 1978a] Tu, S.C. Preparation of the subunits of bacterial luciferase (1978), Methods Enzymol., 57, 171-174.
[Meighen.E.A. 1978] Meighen.E.A. Preparation of luciferases containing chemically modified subunits (1978), Methods Enzymol., 57, 174-181.
[Hastings 1978c] Hastings, J.W. Bacterial bioluminescence light emission in the mixed function oxidation of reduced flavin and fatty aldehyde (1978), CRC Crit. Rev. Biochem., 5, 163-184.
[Becvar 1978] Becvar, J.E.; Tu, S.C.; Hastings, J.W. Activity and stability of the luciferase-flavin intermediate (1978), Biochemistry, 17, 1807-1812.
[Tu 1978b] Tu, S.C.; Wu, C.W.; Hastings, J.W. Structural studies on bacterial luciferase using energy transfer and emission anisotropy (1978), Biochemistry, 17, 987-993.
[Mangold 1975] Mangold, A.; Langerman, N. The enthalpy of oxidation of flavin mononucleotide. Temperature dependence of in vitro bacterial luciferase bioluminescence (1975), Arch. Biochem. Biophys., 169, 126-133.
[Noland 1999] Noland, B.W.; Lawrence, J.D.; Baldwin, T.O. Folding, stability, and physical properties of the alpha subunit of bacterial luciferase (1999), Biochemistry, 38, 16136-16145.
[Choi 1995] Choi, H.; Tang, C.K.; Tu, S.C. Catalytically active forms of the individueal subunits of Vibrio harveyi luciferase and their kinetic properties (1995), J. Biol. Chem., 270, 16813-16819.
[Huang 1997] Huang, S.; Tu, S.C. Identification and Characterization of a catalytic base in bacterial luciferase by chemical rescue of a dark mutant (1997), Biochemistry, 36, 14609-14615.
[Francisco 1993] Francisco, W.A.; Abu-Soud, H.M.; Baldwin, T.O.; Raushel, F.M. Interaction of bacterial luciferase with aldehyde substrates and inhibitors (1993), J. Biol. Chem., 268, 24734-24741.
[Shanker 1996] Shanker, R.; Atkins, W.M. Luciferase-dependent, cytochrome P-450-catalyzed dehalogenation in genetically engeneered Pseudomonas (1996), Biotechnol. Prog., 12, 474-479.
[Sinclair 1993] Sinclair, J.F.; Waddle, J.J.; Waddill, E.F.; Baldwin, T.O. Purified native subunits of bacterial luciferase are active in the bioluminescence reaction but fail to assemble into the alphabeta structure (1993), Biochemistry, 32, 5036-5044.
[Moore 1999] Moore, C.; Lei, B.; Tu, S.C. Relationship between the conserved alpha subunit arginine 107 and effects of phosphate on the activity and stability of Vibrio harveyi luciferase (1999), Arch. Biochem. Biophys., 370, 45-50.
[Sparks 2001] Sparks, J.M.; Baldwin, T.O. Functional implications of the unstructered loop in the (beta/alpha)8 barrel structure of the bacterial luciferase alpha subunit (2001), Biochemistry, 40, 15436-15443.
[Fisher 1996] Fisher, A.J.; Thompson, T.P.; Baldwin, T.O.; Rayment, I. The 1.5-A resolution crystal structure of bacterial luciferase in low salt conditions (1996), J. Biol. Chem., 271, 21956-29168.
[Szittner 2003] Szittner, R.; Jansen, G.; Thomas, D.Y.; Meighen, E. Bright stable luminescent yeast using bacterial luciferase as a sensor (2003), Biochem. Biophys. Res. Commun., 309, 66-70.
[Low 2002] Low, J.C.; Tu, S.C. Functional roles of conserved residues in the unstructured loop of Vibrio harveyi bacterial luciferase (2002), Biochemistry, 41, 1724-1731.
[Inlow 2002] Inlow, J.K.; Baldwin, T.O. Mutational analysis of the subunit interface of Vibrio harveyi bacterial luciferase (2002), Biochemistry, 41, 3906-3915.
[Lin 2002] Lin, L.Y.C.; Sulea, T.; Szittner, R.; Kor, C.; Purisima, E.O.; Meighen, E.A. Implications of the reactive thiol and the proximal non-proline cis-peptide bond in the structure and function of Vibrio harveyi luciferase (2002), Biochemistry, 41, 9938-9945.
[Jeffers 2003] Jeffers, C.E.; Nichols, J.C.; Tu, S.C. Complex formation between Vibrio harveyi luciferase and monomeric NADPH:FMN oxidoreductase (2003), Biochemistry, 42, 529-534.
[Lei 2004] Lei, B.; Ding, Q.; Tu, S.C. Identity of the emitter in the bacterial luciferase luminescence reaction: binding and fluorescence quantum yield studies of 5-decyl-4a-hydroxy-4a,5-dihydroriboflavin-5'-phosphate as a model (2004), Biochemistry, 43, 15975-15982.
[Lin 2004] Lin, L.Y.C.; Szittner, R.; Friedman, R.; Meighen, E.A. Changes in the kinetics and emission spectrum on mutation of the chromophore-binding platform in Vibrio harveyi luciferase (2004), Biochemistry, 43, 3183-3194.
[Szpilewska 2003] Szpilewska, H.; Czyz, A.; Wegrzyn, G. Experimental evidence for the physiological role of bacterial luciferase in the protection of cells against oxidative stress (2003), Curr. Microbiol., 47, 379-382.
[Roberts 2005] Roberts, E.A.; Clark, A.; Friedman, R.L. Bacterial luciferase is naturally destabilized in Mycobacterium tuberculosis and can be used to monitor changes in gene expression (2005), FEMS Microbiol. Lett., 243, 243-249.
[Li 2006] Li, X.; Tu, S.C. Activity coupling of Vibrio harveyi luciferase and flavin reductase (FRP): oxygen as a probe (2006), Arch. Biochem. Biophys., 454, 26-31.
[Li 2005a] Li, C.H.; Tu, S.C. Active site hydrophobicity is critical to the bioluminescence activity of Vibrio harveyi luciferase (2005), Biochemistry, 44, 12970-12977.
[Li 2005b] Li, C.H.; Tu, S.C. Probing the functionalities of alphaGlu328 and alphaAla74 of Vibrio harveyi luciferase by site-directed mutagenesis and chemical rescue (2005), Biochemistry, 44, 13866-13873.
[Huang 2005] Huang, S.; Tu, S. Effects of iodide on the fluorescence and activity of the hydroperoxyflavin intermediate of Vibrio harveyi luciferase (2005), Photochem. Photobiol., 81, 425-430.
[Tu 2008] Tu, S.C. Activity coupling and complex formation between bacterial luciferase and flavin reductases (2008), Photochem. Photobiol. Sci., 7, 183-188.
[Campbell 2009a] Campbell, Z.T.; Baldwin, T.O. Fre Is the Major Flavin Reductase Supporting Bioluminescence from Vibrio harveyi Luciferase in Escherichia coli (2009), J. Biol. Chem., 284, 8322-8328.
[Campbell 2009b] Campbell, Z.T.; Weichsel, A.; Montfort, W.R.; Baldwin, T.O. Crystal structure of the bacterial luciferase/flavin complex provides insight into the function of the beta subunit (2009), Biochemistry, 48, 6085-6094.
[Campbell 2009c] Campbell, Z.T.; Baldwin, T.O. Two lysine residues in the bacterial luciferase mobile loop stabilize reaction intermediates (2009), J. Biol. Chem., 284, 32827-32834.
[Waidmann 2011] Waidmann, M.; Bleichrodt, F.; Laslo, T.; Riedel, C. Bacterial luciferase reporters: the swiss army knife of molecular biology (2011), Bioeng. Bugs, 2, 8-16.
[Campbell 2010] Campbell, Z.T.; Baldwin, T.O.; Miyashita, O. Analysis of the bacterial luciferase mobile loop by replica-exchange molecular dynamics (2010), Biophys. J., 99, 4012-4019.
[Close 2010] Close, D.M.; Patterson, S.S.; Ripp, S.; Baek, S.J.; Sanseverino, J.; Sayler, G.S. Autonomous bioluminescent expression of the bacterial luciferase gene cassette (lux) in a mammalian cell line (2010), PLoS ONE, 5, e12441.
[Melkina 2013] Melkina, O.; Goryanin, I.; Manukhov, I.; Zavilgelskii, G. Trigger factor-dependent refolding of bacterial luciferases in Escherichia coli: Kinetics, efficiency, and effect of bichaperone system (2013), Mol. Biol., 47, 435-439.
[Ke 2011] Ke, D.; Tu, S.C. Activities, kinetics and emission spectra of bacterial luciferase-fluorescent protein fusion enzymes (2011), Photochem. Photobiol., 87, 1346-1353.
[Kim 2013] Kim, T.; Spiegel, D. Serendipitous discovery of two highly selective inhibitors of bacterial luciferase (2013), Tetrahedron, 69, 7692-7698.
[Born 2017] Born, Y.; Fieseler, L.; Thoeny, V.; Leimer, N.; Duffy, B.; Loessner, M.J. Engineering of bacteriophages Y2-dpoL1-C and Y2-luxAB for efficient control and rapid detection of the fire blight pathogen, Erwinia amylovora (2017), Appl. Environ. Microbiol., 83, e00341 .
[Melkina 2014] Melkina, O.E.; Goryanin, I.I.; Manukhov, I.V.; Baranova, A.V.; Kolb, V.A.; Svetlov, M.S.; Zavilgelsky, G.B. Trigger factor assists the refolding of heterodimeric but not monomeric luciferases (2014), Biochemistry (Moscow), 79, 62-68 .
[Brodl 2017] Brodl, E.; Ivkovic, J.; Tabib, C.R.; Breinbauer, R.; Macheroux, P. Synthesis of alpha,beta-unsaturated aldehydes as potential substrates for bacterial luciferases (2017), Bioorg. Med. Chem., 25, 1487-1495 .
[Jiang 2016] Jiang, T.; Wang, W.; Wu, X.; Wu, W.; Bai, H.; Ma, Z.; Shen, Y.; Yang, K.; Li, M. Discovery of new substrates for LuxAB bacterial bioluminescence (2016), Chem. Biol. Drug Des., 88, 197-208 .
[Tinikul 2021] Tinikul, R.; Lawan, N.; Akeratchatapan, N.; Pimviriyakul, P.; Chinantuya, W.; Suadee, C.; Sucharitakul, J.; Chenprakhon, P.; Ballou, D.P.; Entsch, B.; Chaiyen, P. Protonation status and control mechanism of flavin-oxygen intermediates in the reaction of bacterial luciferase (2021), FEBS J., 288, 3246-3260 .
[Nemtseva 2021] Nemtseva, E.V.; Gulnov, D.V.; Gerasimova, M.A.; Sukovatyi, L.A.; Burakova, L.P.; Karuzina, N.E.; Melnik, B.S.; Kratasyuk, V.A. Bacterial luciferases from Vibrio harveyi and Photobacterium leiognathi demonstrate different conformational stability as detected by time-resolved fluorescence spectroscopy (2021), Int. J. Mol. Sci., 22, 14994 .
[Lawan 2022] Lawan, N.; Tinikul, R.; Surawatanawong, P.; Mulholland, A.J.; Chaiyen, P. QM/MM molecular modeling reveals mechanism insights into flavin peroxide formation in bacterial buciferase (2022), J. Chem. Inf. Model., 62, 399-411 .